Pathway: UMP biosynthesis via de novo pathway
Organism: Caulobacter sp. (strain K31)

Class: Pyrimidine metabolism

Sub-pathway: (S)-dihydroorotate from bicarbonate
Step 2 of 3: Aspartate carbamoyltransferase catalytic subunit, gene pyrB (Caul_1517), UniProt B0T190, EC 2.1.3.2
  carbamoyl phosphate + L-aspartate = N-carbamoyl-L-aspartate + phosphate + H(+) [RHEA:20013]
  Function: Catalyzes the condensation of carbamoyl phosphate and aspartate to form carbamoyl aspartate and inorganic phosphate, the committed step in the de novo pyrimidine nucleotide biosynthesis pathway.
  Evidence for the pathway: by sequence model

Sub-pathway: UMP from orotate
Step 1 of 2: Orotate phosphoribosyltransferase, gene pyrE (Caul_1732), UniProt B0T3H5, EC 2.4.2.10
  orotidine 5'-phosphate + diphosphate = orotate + 5-phospho-alpha-D-ribose 1-diphosphate [RHEA:10380]
  Cofactors: Mg(2+)
  Evidence for the pathway: by sequence model
Step 2 of 2: Orotidine 5'-phosphate decarboxylase, gene pyrF (Caul_4774), UniProt B0T410, EC 4.1.1.23
  orotidine 5'-phosphate + H(+) = UMP + CO2 [RHEA:11596]
  Evidence for the pathway: by sequence model
